MNXR200698: drug:proton antiport

Reaction: PMF (MNXM01) [side 1] + a drug (MNXM1136198) [side 2] = PMF (MNXM01) [side 2] + a drug (MNXM1136198) [side 1]
Mass and charge balanced. Transport between compartments.
Compounds:
- PMF (MNXM01; mnx:PMF), H, charge 1, SMILES [H+]
- a drug (MNXM1136198; metacycM:Drugs)

The same reaction in each source database:
- MetaCyc TRANS-RXN-44 (drug:proton antiport): H+ [outside] + a drug [inside] <=> H+ [inside] + a drug [outside]
